Relations of Homo sapiens SYDE2 in Comparative Toxicogenomics Database, through Pathway Commons
Gene-to-gene relations here were derived automatically, often by joining two papers through a shared chemical. They need not mean that one gene acts on the other.

SYDE2 has its expression controlled by NOG [PMID 27188386].
SYDE2 is affected by 17beta-estradiol [PMID 19167446, 32145629]; 2,3,7,8-tetrachlorodibenzodioxine [PMID 17101203]; Arsenic [PMID 25304211]; Enterolactone [PMID 19167446]; FR900359 [PMID 37730182]; N(alpha)-methyl-L-tryptophan [PMID 31054353]; aflatoxin B1 [PMID 27153756]; cisplatin [PMID 27392435]; coumestrol [PMID 19167446]; crocidolite asbestos [PMID 18687144]; dorsomorphin [PMID 27188386]; doxorubicin [PMID 29803840]; irinotecan [PMID 18927307]; leflunomide [PMID 28988120]; methylisothiazolinone [PMID 31629900]; paracetamol [PMID 26690555]; valproic acid [PMID 26272509, 27188386].